MNXR164671: reaction in the MetaNetX namespace

Reaction: a holo-[spectinabilin polyketide synthase] (MNXM1089831) + H(+) (MNXM1) + demethyldeoxyspectinabilin (MNXM746896) = (2Z,4Z,8E,10E,12E,14E)-3,5-dihydroxy-2,4,8,10,12,14-hexamethyl-15-(4-nitrophenyl)pentadeca-2,4,8,10,12,14-hexaenoyl-[spectinabilin polyketide synthase] (MNXM743841)
Mass and charge balanced.

The same reaction in each source database:
- MetaCyc RXN-20236: (2Z,4Z,8E,10E,12E,14E)-3,5-dihydroxy-2,4,8,10,12,14-hexamethyl-15-(4-nitrophenyl)pentadeca-2,4,8,10,12,14-hexaenoyl-[spectinabilin polyketide synthase] => demethyldeoxyspectinabilin + a holo-[spectinabilin polyketide synthase]
